5-(3-chloro-4-fluorophenyl)-3-methyl-3-(pyrimidin-5-ylmethyl)-1-(1H-1,2,4-triazol-3-yl)-1,3-dihydro-2H-indol-2-one
Rattus norvegicus, Comparative Toxicogenomics Database, MeSH C551468

Effects on cell and tissue processes:
- 5-(3-chloro-4-fluorophenyl)-3-methyl-3-(pyrimidin-5-ylmethyl)-1-(1H-1,2,4-triazol-3-yl)-1,3-dihydro-2H-indol-2-one inhibits the reaction [omega-Conotoxin GVIA affects positive regulation of voltage-gated calcium channel activity], in Ganglia, Spinal, Neurons (PMID 20439438)
